Pathway: tRNA-queuosine biosynthesis
Organism: Pelobacter propionicus (strain DSM 2379 / NBRC 103807 / OttBd1)

Class: tRNA modification

Member: S-adenosylmethionine:tRNA ribosyltransferase-isomerase, gene queA (Ppro_1801), UniProt A1APZ3, EC 2.4.99.17
  7-aminomethyl-7-carbaguanosine(34) in tRNA + S-adenosyl-L-methionine = epoxyqueuosine(34) in tRNA + adenine + L-methionine + 2 H(+) [RHEA:32155]
  Location: Cytoplasm
  Evidence for the pathway: by sequence model
